Flunisolide
Organism: Homo sapiens

Receptors in cell-cell communication lists:
- AR (Androgen receptor): listed by MetaLinksDB; metabolite binding; score 294
- ESR1 (Estrogen receptor): listed by MetaLinksDB; metabolite binding; score 294
- ESR2 (Estrogen receptor beta): listed by MetaLinksDB; metabolite binding; score 294
- ESRRA (Steroid hormone receptor ERR1): listed by MetaLinksDB; metabolite binding; score 294
- ESRRB (Steroid hormone receptor ERR2): listed by MetaLinksDB; metabolite binding; score 294
- ESRRG (Estrogen-related receptor gamma): listed by MetaLinksDB; metabolite binding; score 294
- NR0B1 (Nuclear receptor subfamily 0 group B member 1): listed by MetaLinksDB; metabolite binding; score 294
- NR0B2 (Nuclear receptor subfamily 0 group B member 2): listed by MetaLinksDB; metabolite binding; score 294
- NR1H2 (Oxysterols receptor LXR-beta): listed by MetaLinksDB; metabolite binding; score 294
- NR1H3 (Oxysterols receptor LXR-alpha): listed by MetaLinksDB; metabolite binding; score 294
- NR1H4 (Bile acid receptor): listed by MetaLinksDB; metabolite binding; score 294
- NR1I2 (Nuclear receptor subfamily 1 group I member 2): listed by MetaLinksDB; metabolite binding; score 781; metabolite activation
- NR1I3 (Nuclear receptor subfamily 1 group I member 3): listed by MetaLinksDB; metabolite binding; score 294
- NR2C1 (Nuclear receptor subfamily 2 group C member 1): listed by MetaLinksDB; metabolite binding; score 294
- NR2C2 (Nuclear receptor subfamily 2 group C member 2): listed by MetaLinksDB; metabolite binding; score 294
- NR2E1 (Nuclear receptor subfamily 2 group E member 1): listed by MetaLinksDB; metabolite binding; score 294
- NR2F1 (COUP transcription factor 1): listed by MetaLinksDB; metabolite binding; score 294
- NR2F2 (COUP transcription factor 2): listed by MetaLinksDB; metabolite binding; score 294
- NR2F6 (Nuclear receptor subfamily 2 group F member 6): listed by MetaLinksDB; metabolite binding; score 294
- NR3C1 (Glucocorticoid receptor): listed by MetaLinksDB; metabolite binding; score 986; metabolite activation
- NR3C2 (Mineralocorticoid receptor): listed by MetaLinksDB; metabolite binding; score 294
- NR6A1 (Nuclear receptor subfamily 6 group A member 1): listed by MetaLinksDB; metabolite binding; score 294
- PGR (Progesterone receptor): listed by MetaLinksDB; metabolite binding; score 482
- PPARD (Peroxisome proliferator-activated receptor delta): listed by MetaLinksDB; metabolite binding; score 294
- PPARG (Peroxisome proliferator-activated receptor gamma): listed by MetaLinksDB; metabolite binding; score 294
- RARA (Retinoic acid receptor alpha): listed by MetaLinksDB; metabolite binding; score 294
- RARB (Retinoic acid receptor beta): listed by MetaLinksDB; metabolite binding; score 294
- RARG (Retinoic acid receptor gamma): listed by MetaLinksDB; metabolite binding; score 294
- RXRA (Retinoic acid receptor RXR-alpha): listed by MetaLinksDB; metabolite binding; score 294
- RXRB (Retinoic acid receptor RXR-beta): listed by MetaLinksDB; metabolite binding; score 294
- RXRG (Retinoic acid receptor RXR-gamma): listed by MetaLinksDB; metabolite binding; score 294
- THRA (Thyroid hormone receptor alpha): listed by MetaLinksDB; metabolite binding; score 294
- THRB (Thyroid hormone receptor beta): listed by MetaLinksDB; metabolite binding; score 294
- VDR (Vitamin D3 receptor): listed by MetaLinksDB; metabolite binding; score 294